Kinetic measurements of one enzymatic reaction
Argemone platyceras: (RS)-norcoclaurine 6-O-methyltransferase (EC 2.1.1.128). Source: Partial Purification and Properties of S-Adenosylmethionine: (R), (S)-Norlaudanosoline-6-O-Methyltransferase from Argemone platyceras Cell Cultures (PMID 17405035).
  forward direction; tissue cell culture; pH 7.5, 35 °C; concentration((S)-Norlaudanosoline) 0 to 0.0003 M, Km((S)-Norlaudanosoline) 0.0002 M, concentration(S-Adenosyl-L-methionine) 0.0001 M
  forward direction; tissue cell culture; pH 7.5, 35 °C; concentration((S)-Norlaudanosoline) 0.0003 M, concentration(S-Adenosyl-L-methionine) 0 to 0.0001 M, Km(S-Adenosyl-L-methionine) 5e-05 M
Mus musculus: (RS)-norcoclaurine 6-O-methyltransferase (EC 2.1.1.128). Source: Partial Purification and Properties of S-Adenosylmethionine: (R), (S)-Norlaudanosoline-6-O-Methyltransferase from Argemone platyceras Cell Cultures (PMID 17405035).
  forward direction; tissue liver; pH 7.5, 35 °C; Km((S)-Norlaudanosoline) 0.0008 M, concentration(S-Adenosyl-L-methionine) 0.0001 M
  forward direction; tissue liver; pH 7.5, 35 °C; Km(S-Adenosyl-L-methionine) 0.001 M, concentration((S)-Norlaudanosoline) 0.0003 M

Reaction: S-Adenosyl-L-methionine + (S)-Norlaudanosoline <-> S-Adenosyl-L-homocysteine + 6-O-Methylnorlaudanosoline (SABIO-RK)